N6 -methyladenosine-modified lncRNA ARHGAP5-AS1 stabilises CSDE1 and coordinates oncogenic RNA regulons in hepatocellular carcinoma. PMID:36354136. (Human)
Organism: Homo sapiens
Type: Gene Ontology causal activity model
Gene products: CSDE1, IGF2BP2, MAPK3, METTL3, METTL4, RAC1, TRIM28, URS000075C624_9606, VIM

Activities:
1. mRNA N6-methyladenosine dioxygenase activity, enabled by RNA N6-methyladenosine methyltransferase complex (made of METTL3, METTL4) [PMID 36354136]
   input: URS000075C624_9606 [PMID 36354136]
   part of: RNA stabilization [PMID 36354136]
   directly positively regulates (+) step 2 (IGF2BP2 N6-methyladenosine-containing RNA reader activity) [PMID 36354136]
2. N6-methyladenosine-containing RNA reader activity, enabled by IGF2BP2 [PMID 36354136]
   input: URS000075C624_9606 [PMID 36354136]
   part of: RNA stabilization [PMID 36354136]
   directly positively regulates (+) step 3 (URS000075C624_9606 protein binding) [PMID 36354136]
3. protein binding, enabled by URS000075C624_9606 [PMID 36354136]
   part of: negative regulation of proteasomal ubiquitin-dependent protein catabolic process [PMID 36354136]
   directly negatively regulates (-) step 4 (TRIM28 ubiquitin protein ligase activity) [PMID 36354136]
4. ubiquitin protein ligase activity, enabled by TRIM28 [PMID 36354136]
   input: CSDE1 [PMID 36354136]
   part of: proteasome-mediated ubiquitin-dependent protein catabolic process [PMID 36354136]
   directly negatively regulates (-) step 5 (CSDE1 mRNA binding)
5. mRNA binding, enabled by CSDE1 [PMID 36354136]
   input: VIM [PMID 36354136]; RAC1 [PMID 36354136]
   part of: positive regulation of translation [PMID 36354136]
   indirectly positively regulates (+) step 6 (MAPK3 MAP kinase activity) [PMID 36354136]
6. MAP kinase activity, enabled by MAPK3 [PMID 8388392]
   part of: ERK1 and ERK2 cascade [PMID 36354136]